4-Methyl-3-oxoadipate (cpd19578) in ModelSEED biochemistry

formula C7H8O5, charge -2, mass 174.0; SMILES CC(CC(=O)[O-])C(=O)CC(=O)[O-]; InChIKey HKHNBKNLBZMXIV-UHFFFAOYSA-L

Synonyms: 4-methyl-3-ketoadipate

KEGG C18312; MetaCyc CPD-10826

Consumed in:
- 4-Methyl-3-oxoadipate => H2O + 4-Methyl-3-oxoadipate-enol-lactone (rxn16088, EC 3.1.1.-, 3.1.1.24)
- Succinyl-CoA + 4-Methyl-3-oxoadipate <=> Succinate + 4-methyl-3-ketoadipyl-CoA (rxn20844, EC 2.8.3.6)